MNXR169403: reaction in the MetaNetX namespace

Reaction: (-)-dehydrodiconiferyl acid carboxylate (MNXM117360) + H(+) (MNXM1) + 2 a quinol (MNXM56807) = (-)-dehydrodiconiferyl acid (MNXM147621) + 2 a quinone (MNXM740099) + H2O (WATER)
Mass and charge balanced.
Compounds:
- (-)-dehydrodiconiferyl acid carboxylate (MNXM117360; chebi:131934), C20H16O8, charge -2, SMILES COC1=CC([C@@H]2OC3=C(OC)C=C(/C=C/C(=O)[O-])C=C3[C@H]2C(=O)[O-])=CC=C1O
- H(+) (MNXM1; mnx:PROTON), H, charge 1, SMILES [H+]
- a quinol (MNXM56807; chebi:24646), C6H2O2*4, charge 0, SMILES [*]C1=C([*])C(O)=C([*])C([*])=C1O
- (-)-dehydrodiconiferyl acid (MNXM147621; chebi:131932), C20H19O7, charge -1, SMILES COC1=CC([C@@H]2OC3=C(OC)C=C(/C=C/C(=O)[O-])C=C3[C@H]2CO)=CC=C1O
- a quinone (MNXM740099; chebi:132124), C6O2*4, charge 0, SMILES [*]C1=C([*])C(=O)C([*])=C([*])C1=O
- H2O (WATER; mnx:WATER), H2O, charge 0, SMILES [H]O[H]

The same reaction in each source database:
- Rhea 49840: (-)-dehydrodiconiferyl acid + 2 a quinone + H2O = (-)-dehydrodiconiferyl acid carboxylate + 2 a quinol + H(+)
